3-O-acetylpapaveroxine acetatehydrolase
KEGG reaction R12347

Equation
3-O-Acetylpapaveroxine + H2O <=> Narcotine hemiacetal + Acetate

Compounds
* H2O (C00001, H2O)
* Acetate (C00033, C2H4O2)
* Narcotine hemiacetal (C20297, C22H25NO7)
* 3-O-Acetylpapaveroxine (C21591, C24H27NO8)

Enzymes
* 3-O-acetylpapaveroxine carboxylesterase (EC 3.1.1.105)

Orthologs
* 3-O-acetylpapaveroxine carboxylesterase (CXE1, K22097)
